KRT35 (keratin 35)
Signalling relations curated in SPIKE. Organism: Homo sapiens.

Interacts with: DLG3 (IP) [PMID 17353931]; CDC25B (IP) [PMID 17353931]